SPR (Homo sapiens): relations recorded in PathBank
Pathway Commons derived these pairs by rule from the database's reactions. Any PMIDs belong to those reactions, and may not test the pair.

SPR catalyses a step that precedes the step catalysed by DDC; TPH1 [PMID 1883349, 10727395, 10872454, 12379098, 12511643].